EHD4 (EH-domain containing 4)
Signalling relations curated in SPIKE. Organism: Homo sapiens.

- Interacts with: STYXL1 (Y2H) [PMID 17145710, 17353931]; PHLDA3 (Y2H) [PMID 17145710]; GSTK1 (Y2H) [PMID 17145710]; TSC22D1 (Y2H) [PMID 17145710]; RAB5IF (Y2H) [PMID 17145710]